CDH26 (Homo sapiens): relations recorded in Comparative Toxicogenomics Database
Pathway Commons computed the links between genes from records about chemicals. Many just mean that two genes share a chemical or a treatment in the cited papers.

CDH26 has its expression controlled by ESR2 [PMID 20404318].
CDH26 is affected by 17beta-estradiol [PMID 20404318, 25321415, 31614463]; Arsenic [PMID 25304211]; CGP 52608 [PMID 28238834]; Lactic Acid [PMID 30851411]; PhIP [PMID 20816883]; S-(1,2-dichlorovinyl)-L-cysteine [PMID 35811015]; amiodarone [PMID 19774075]; benzo[a]pyrene [PMID 27901495]; butanal [PMID 26079696]; hydroquinone [PMID 31256213]; lipopolysaccharide [PMID 35811015]; ozone [PMID 35430440]; sodium dodecyl sulfate [PMID 31734321].
CDH26 is in a complex with RORA.